Organism: Homo sapiens
Category: Metabolite Pathway / Drug Action

Description
Reteplase is a plasminogen activator that is created as a purified form of human tissue, also known as Retavase that is used in emergencies such as myocardial infarction, ischemic stroke and pulmonary emboli. Reteplase is administered intravenously and travels through the bloodstream and acts on plasminogen cleaving an arginine-valine bond converting it to its active form plasmin. Plasmin then goes to act on the fibrin matrix and degrades it into its products eliminating the blood clot.

Proteins
Coagulation factor VII (F7, P08709); Tissue factor (F3, P13726); Coagulation factor IX (F9, P00740); Prothrombin (F2, P00734); Coagulation factor VIII (F8, P00451); Coagulation factor V (F5, P12259); Coagulation factor X (F10, P00742); Plasminogen (PLG, P00747)

Compounds and other labels in the diagram
Calcium

References
PMID 31016177, PMID 8891469, PMID 10200858, PMID 6688357, PMID 2990550, PMID 14702039, PMID 2318848, PMID 3030813, PMID 14574404, PMID 6959130, PMID 6687940, PMID 6329734

Pathway: Reteplase Action Pathway (new) (SMP0126637, PW128239)